MYLK2 (myosin light chain kinase 2)
Homo sapiens, PhosphoSitePlus kinase-substrate dataset

Notation: residue and position, then seven residues on each side, with modifiable residues in lower case

Substrates (1):
- MEF2C (myocyte enhancer factor 2C): T80 NEPHESRtNsDIVEt (in vivo)
